Organism: Homo sapiens
Source: DisGeNet, disease

Members (13):
- DGKQ, FCGR2A, GTF2I, IL12A, IRAK1BP1, ITSN2, NCF1, PHIP, PRDM1, PTTG1, STAT4, TNFAIP3, TNIP1

Category: Sicca Syndrome